Pathway figure: CysLTs in lung injury
Paper: Unraveling cysteinyl leukotrienes and their receptors in inflammation through the brain-gut-lung axis. Xiao-Ru Liu, et al. Virulence. 2025 May 12;16(1). PMC12077450, F2
Candidate Homo sapiens genes, from OCR of the figure and alias matching: IL25, HMGB1, IL33, EPX, MBP, TNF

Caption: The role of CysLTs in lung injury. By activating different receptors, cysLTs play diverse roles in the lungs. 1. The activation of CysLT1R can trigger degranulation of eosinophils, releasing granule contents including eosinophil cationic protein (ECP), major basic protein (MBP), eosinophil peroxidase (EPX), and eosinophil-derived neurotoxin, among others. These released granule contents can damage tissue cells, activate immune cells such as neutrophils and mast cells, and enhance the Th2 immune response. Eosinophils can also release various cytokines, such as IL-4, IL-5, and IL-13, which can affect the differentiation and proliferation of CD4+ T cells. Furthermore, ILC2s activated by CysLTs can rapidly secrete multiple type 2 cytokines, which are key mediators of type 2 immune responses and can further recruit and activate more immune cells, such as Th2 cells, thereby amplifying the inflammatory response. Alveolar macrophages, upon activation by CysLT1R, release inflammatory factors such as tumor necrosis factor α (TNF-α), interleukin-1β (IL-1β), interleukin-6 (IL-6), and interleukin-8 (IL-8), exacerbating lung inflammation, while the upregulation of the P2Y6 signaling pathway can alleviate inflammation by inhibiting CysLT1R. 2. The activation of CysLT2R primarily manifests in the induction of HMGB1 expression on the surface of platelets, a change that can promote their firm adhesion to eosinophils, facilitate degranulation, and participate in the initiation of inflammation. 3. Research on CysLT3R is still in its infancy, and its activation mainly synergizes with IL-25-dependent signaling pathways to induce the expansion of tuft cells in the airways, leading to the occurrence of type 2 lung inflammation. (figure was created by Figdraw)
